Phospholipid metabolism in Pasteurella multocida (strain Pm70)

Class: Lipid metabolism

Member: Phosphate acyltransferase, gene plsX (PM1913), UniProt P57976, EC 2.3.1.274
  a fatty acyl-[ACP] + phosphate = an acyl phosphate + holo-[ACP] [RHEA:42292]
  Location: Cytoplasm
  Evidence for the pathway: by sequence model
Member: Glycerol-3-phosphate acyltransferase, gene plsY (PM1696), UniProt Q9CKC7, EC 2.3.1.275
  an acyl phosphate + sn-glycerol 3-phosphate = a 1-acyl-sn-glycero-3-phosphate + phosphate [RHEA:34075]
  Location: Cell inner membrane; Multi-pass membrane protein
  Evidence for the pathway: by sequence model
